auricin biosynthetic gene cluster from Streptomyces aureofaciens (MIBiG BGC0000201)

Organism: Streptomyces aureofaciens (NCBI taxon 1894)
Biosynthetic class: PKS; saccharide, hybrid/tailoring
Locus: KJ396772.1, positions 58195-86722. Evidence linking the locus to the compound: Knock-out studies
Annotation: completeness complete, quality questionable.

Auricin is stable in acid and unstable in neutral and alkaline pH. It undergoes methanolysis (addition of methanol to the aglycon)   

Compounds
- auricin: C28H31NO10, 541.1948 Da; SMILES OC1=CC=CC2=C1C(C([C@]3(O[C@H](C)CC([C@H]3OC4CCC(N(C)C)C(C)O4)=O)O[C@@](C5)([H])[C@]6([H])OC5=O)=C6C2=O)=O; bioactivity: antibacterial

Genes, in cluster order
- aur1PR3 (ADM72849.2): SARP-family auricin specific regulator. role: regulation (shown by knock-out)
- aur1PR2 (ADM72850.2): SARP family transcriptional regulator. predicted role: regulatory
- ADM72851.2: putative acyl carrier protein. predicted role: biosynthetic, additional; domain order PP-binding
- ADM72852.2: polyketide cyclase/dehydrase. predicted role: biosynthetic, additional; domain order Polyketide_cyc - Polyketide_cyc2
- aur1R (ADM72853.2): auricin-specific repressor of TetR family. role: regulation (shown by knock-out)
- aur1P (AAX57187.2): auricin-specific activator. role: regulation (shown by knock-out)
- aur1O (AAK59995.3): putative regulatory protein
- aur1A (AAX57188.2): auricin polyketide oxiygenase. predicted role: biosynthetic, additional
- aur1B (AAX57189.1): TetR family transcriptional regulator. predicted role: regulatory
- aur1C (AAX57190.1): auricin polyketide cyclase. predicted role: biosynthetic, additional
- aur1D (AAX57191.1): auricin polyketide beta-ketoacyl synthase alpha subunit. predicted role: biosynthetic; domain order PKS_KS(Iterative-KS)
- aur1E (AAX57192.2): auricin polyketide beta-ketoacyl synthase beta subunit. predicted role: biosynthetic; domain order PKS_KS(Iterative-KS)
- aur1F (AAX57193.2): auricin polyketide acyl carrier protein. predicted role: biosynthetic, additional; domain order ACP
- aur1G (AAX57194.1): auricin polyketide ketoreductase. predicted role: biosynthetic, additional; domain order PKS_KR
- aur1H (AAX57195.1): auricin polyketide cyclase/dehydratase. predicted role: biosynthetic, additional; domain order Polyketide_cyc2 - Polyketide_cyc2
- aur1I (AAX57196.2): auricin polyketide oxygenase-reductase. predicted role: biosynthetic, additional; domain order PKS_KR
- aur1J (AAX57197.2): major facilitator superfamily transporter. predicted role: transport
- aur1K (AAX57198.1): hypothetical protein. predicted role: biosynthetic, additional; domain order PKS_PP
- aur1L (AAX57199.2): 4'-phosphopantetheinyl transferase. predicted role: biosynthetic, additional
- aur1M (AAX57200.2): malonyl CoA-acyl carrier protein transacylase. predicted role: biosynthetic, additional; domain order PKS_AT
- aur1N (AAX57201.2): methylmalonyl-CoA carboxyltransferase. predicted role: biosynthetic, additional
- aur1X2 (ACK77742.1): hypothetical protein
- aur1T (ACK77743.1): NDP-D-glucose 4,6-dehydratase. predicted role: biosynthetic, additional; domain order NAD_binding_4
- aur1Q (ACK77744.1): NDP-D-glucose 3,4-dehydratase. predicted role: biosynthetic, additional; domains DegT_DnrJ_EryC1
- aur1S (ACK77745.2): NDP-D-glucose 2,3-dehydratase
- aur1V (AIE41917.1): NDP-D-glucose 3-ketoreductase. predicted role: biosynthetic, additional
- aur1X (ACK77747.1): hypothetical protein
- aur1W (ACK77748.1): hypothetical protein
- aur1U (ACK77749.1): putative acetyltransferase. predicted role: biosynthetic, additional; domains Abhydrolase_6

References: PMID 12384301, PMID 16079347, PMID 20466770, PMID 21393365, PMID 23081778, PMID 23373695, PMID 23763439, PMID 24265028, PMID 25219533